Organism: Akkermansia muciniphila (strain ATCC BAA-835 / DSM 22959 / JCM 33894 / BCRC 81048 / CCUG 64013 / CIP 107961 / Muc)

Sub-pathway: L-leucine from 3-methyl-2-oxobutanoate
Step 2 of 4: 3-isopropylmalate dehydratase large subunit, gene leuC (Amuc_0666), UniProt B2UPW8, EC 4.2.1.33
  (2R,3S)-3-isopropylmalate = (2S)-2-isopropylmalate [RHEA:32287]
  Cofactors: [4Fe-4S] cluster
  Function: Catalyzes the isomerization between 2-isopropylmalate and 3-isopropylmalate, via the formation of 2-isopropylmaleate.
  Evidence for the pathway: by sequence model

Pathway: L-leucine biosynthesis (amino-acid biosynthesis) in Akkermansia muciniphila (strain ATCC BAA-835 / DSM 22959 / JCM 33894 / BCRC 81048 / CCUG 64013 / CIP 107961 / Muc).
